Pathway figure: Beta-adrenergic signaling pathway in prostatic cancer
Paper: Beta-adrenergic signaling on neuroendocrine differentiation, angiogenesis, and metastasis in prostate cancer progression. Yicheng Zhao, et al. Asian J Androl. 2019 May-Jun;21(3):253-259. PMC6498733, F1
Possible Homo sapiens genes, matched automatically to the figure's text: BAD, PAK4, RHOA, HDAC2, BCL2, ENO2, GRK3

Caption: Beta-adrenergic signaling pathway in prostatic cancer. When beta-adrenergic receptors on prostate cancer cells are activated by epinephrine or norepinephrine, cellular cAMP level is increased. cAMP level in prostate cancer cells is also elevated by cancer treatments, such as radiation and hormonal therapies. cAMP activates PKA and EPAC. PKA can either directly stimulate or act through PAK4 to increase CREB activity. Activated PKA/CREB axis contributes to several biological processes relevant for cancer progression, such as (1) promoting angiogenesis through induction of VEGF, and repression of TSP1 and PAI2 through inducing HDAC2 and GRK3; (2) promoting NED, at least in part through direct induction of ENO2 as well as GRK3 that in turn elevates neuroendocrine markers in prostate cancer cells; (3) inhibiting apoptosis through CREB-induction of BCL2, and PKA-mediated phosphorylation of BAD (inhibiting) and AKT (activating); (4) together with EPAC, regulating cytoskeletal rearrangement and cellular migration through regulating ROCK activity via RhoA and PAK4. cAMP: cyclic adenosine monophosphate; PKA: protein kinase A; CREB: cAMP response element-binding; VEGF: vascular endothelial growth factor; NED: neuroendocrine differentiation; TSP1: thrombospondin 1; PAI2: plasminogen activator inhibitor-2; HDAC2: histone deacetylase 2; GRK3: G-protein receptor kinase 3; BCL-2: B-cell lymphoma-2; BAD: BCL-2-associated death promoter.
